kdm6al (ZFIN:ZDB-GENE-070112-2002)
Organism: Danio rerio
Type: Gene Ontology causal activity model

Annotated activities:
- kdm6al acts causally upstream of or within heart development [mutant phenotype: PMID 25972376]
- kdm6al acts causally upstream of or within anterior/posterior pattern specification [mutant phenotype: PMID 17851529]
- kdm6al acts causally upstream of or within brain development [mutant phenotype: PMID 25972376]
- kdm6al acts causally upstream of or within primordial germ cell migration [mutant phenotype: PMID 23365460]